A KEGG ortholog group

Functional classification:
- KEGG Orthology (KO) > Brite Hierarchies > Protein families: genetic information processing > Ubiquitin system
- Enzymes > 2. Transferases > 2.3  Acyltransferases > 2.3.2  Aminoacyltransferases > 2.3.2.27  RING-type E3 ubiquitin transferase
- Ubiquitin system > Ubiquitin ligases (E3) > Single Ring-finger type E3 > Other single Ring-finger type E3

The ortholog described above: E3 ubiquitin-protein ligase RNF145
KEGG ortholog K23789
Symbol: RNF145
EC: 2.3.2.27

Genes in model organisms:
- Homo sapiens (human): RNF145
- Mus musculus (house mouse): Rnf145
- Caenorhabditis elegans (nematode): rnf-145
- Rattus norvegicus (rat): Rnf145
- Danio rerio (zebrafish): zmp:0000000662, rnf145b, rnf145a

References:
- Jiang LY et al. Ring finger protein 145 (RNF145) is a ubiquitin ligase for sterol-induced degradation of HMG-CoA reductase. J Biol Chem 293:4047-4055 (2018) doi:10.1074/jbc.RA117.001260
